Magnesium-transporting ATPase, P-type 1 (mgtA, b4242, UniProt P0ABB8); also called Mg(2+) transport ATPase, P-type 1

Organism: Escherichia coli K-12 MG1655
EC: 7.2.2.14
Location: Cell inner membrane; Multi-pass membrane protein
General function: Involved in hydrolase activity, acting on acid anhydrides, catalyzing transmembrane movement of substances
Specific function: Mediates magnesium influx to the cytosol

Reactions
ADP + Phosphate + 4 Hydrogen ion + Heme + Nickel(2+) + Iron chelate + Taurine + Molybdate + Magnesium + Fe3+ + Potassium + Polyamine + vitamin B12 + Sulfate + glycerol-3-phosphate + Phosphonate + D-Maltose <=> Adenosine triphosphate + 3 Hydrogen ion + Water (R00086; PMID 21988831)
Ni2+ + Adenosine triphosphate + Water => Ni2+ + ADP + Phosphate + Hydrogen ion
Adenosine triphosphate + Water + Mg(2+)(Out) => ADP + Inorganic phosphate + Mg(2+)(In)

Metabolites
Adenosine triphosphate; ADP; Hydrogen ion; Inorganic phosphate; Magnesium; Nickel; Phosphate; Water

Gene Ontology
Component: cell part; integral to membrane; intrinsic to membrane; membrane; membrane part
Function: adenyl nucleotide binding; adenyl ribonucleotide binding; ATP binding; ATPase activity, coupled to transmembrane movement of ions; ATPase activity, coupled to transmembrane movement of ions, phosphorylative mechanism; binding; catalytic activity; cation transmembrane transporter activity; di-, tri-valent inorganic cation transmembrane transporter activity; hydrolase activity; hydrolase activity, acting on acid anhydrides; hydrolase activity, acting on acid anhydrides, catalyzing transmembrane movement of substances; inorganic cation transmembrane transporter activity; ion transmembrane transporter activity; magnesium ion transmembrane transporter activity; magnesium-importing ATPase activity; nucleoside binding; purine nucleoside binding; substrate-specific transmembrane transporter activity; transmembrane transporter activity; transporter activity
Process: ATP biosynthetic process; cation transport; cellular nitrogen compound metabolic process; di-, tri-valent inorganic cation transport; divalent metal ion transport; establishment of localization; ion transport; magnesium ion transport; metabolic process; nitrogen compound metabolic process; nucleobase, nucleoside and nucleotide metabolic process; nucleobase, nucleoside, nucleotide and nucleic acid metabolic process; nucleoside phosphate metabolic process; nucleotide metabolic process; purine nucleoside triphosphate biosynthetic process; purine nucleotide biosynthetic process; purine nucleotide metabolic process; purine ribonucleoside triphosphate biosynthetic process; transport

References
PMID 9278503, PMID 7610040, PMID 15919996, PMID 16738553, PMID 12813061